Stage-Specific Expression of TNFA Regulates Bad/Bid-Mediated Apoptosis and RIP1/ROS-Mediated Secondary Necrosis in Birnavirus-Infected Fish Cells
Stage-Specific Expression of TNFα Regulates Bad/Bid-Mediated Apoptosis and RIP1/ROS-Mediated Secondary Necrosis in Birnavirus-Infected Fish Cells. Wei-Lun Wang, et al. PLoS One. 2011;6(2):e16740. PMC3033425, F7

A hypothesis of how pro-inflammatory TNFα is up-regulated by IPNV infection and how it regulates the apoptotic and necrotic death pathways. When a cell is infected with IPNV (E1-S), the virus binds to the cellular receptor, penetrates the cell, uncoats (the entry stage), and up-regulates the expression of TNFα (a) during the early replication stage (0–6 h p.i.). This up-regulation of TNFα regulates the next wave of gene expression, including the pro-apoptotic genes bad and bid, during the early-middle stage of replication (6–12 h p.i.; b), at which point the TNFR necrotic signaling complex and reactive oxygen species (ROS) are produced. During this stage, phosphatidylserine (PS) is externalized and endonuclease is released from the mitochondria, resulting in DNA restructuring and cleavage. Furthermore, the cell finally enters the post-apoptotic, necrotic stage during the middle-late stage of replication (12–18 h p.i.; c). During the late replication stage (18–24 h p.i.; d), the cells are broken down. The TNFα-mediated death signal is halted by treatment with a specific inhibitor of TNFα production. (e) TNFα-specific siRNA or AG-126, which block both the pro-apoptotic Bad/Bid-mediated death pathway and the TNFR/ROS-mediated secondary necrotic death pathway. (f) DPI, Nec-1 or RIP-1-specific siRNA, which block the activity of RIP-1 or Nox1 and block the formation of the TNFR necrotic signaling complex. (g) BHA blocks the formation of ROS.

Automatic matches of the figure's words to Homo sapiens gene names (unchecked): BID, DSP, PCSK1, TNF, TNFRSF1A, BAD, KRR1
